Compound: N-Formiminoglycine
KEGG compound C02718
Also called: Formiminoglycine; N-Formimidoylglycine

## Properties
- Formula: C3H6N2O2
- Exact mass: 102.0429
- Mol weight: 102.09

## Reactions
- 5-Formiminotetrahydrofolate + Glycine <=> Tetrahydrofolate + N-Formiminoglycine (R02729, EC 2.1.2.4)
- N-Formiminoglycine <=> Imidazolone + H2O (R04026, EC 3.5.2.-)

## Pathways
- Purine metabolism (map00230)
- Metabolic pathways (map01100)

## Cross-references
- CAS: 2140-03-6
- PubChem: 5681
- ChEBI: 18415
- J-GLOBAL: J2.359.626A
